Pathway figure: Challenges in the Heterologous Production of Furanocoumarins in Escherichia coli
Paper: Challenges in the Heterologous Production of Furanocoumarins in Escherichia coli. Joana L. Rodrigues, et al. Molecules. 2022 Nov;27(21):7230. PMC9656933, F1

Caption: Coumarin’s biosynthetic pathway in Escherichia coli (a). Linear furanocoumarin’s pathway in plants (b). 4CL1: 4-coumarate-CoA ligase 1; C2′H: p-coumaroyl-CoA 2′-hydroxylase; C3H: 4-coumarate 3-hydroxylase; CCoAOMT: caffeoyl-CoA 3-O-methyltransferase; DMAPP: dimethylallylpyrophosphate; F6′H: feruloyl-CoA 6′-hydroxylase; MS: marmesin synthase; NADPH: nicotinamide adenine dinucleotide phosphate; PS: psoralen synthase; PT: prenyltransferase; TAL: tyrosine ammonia lyase.
